Organism: Homo sapiens
Location: Endoplasmic reticulum membrane; Multi-pass membrane protein
General function: Involved in heme binding
Domains: FA_desaturase (PF00487), Cyt-b5 (PF00173)

Associated metabolites
Heme

Gene Ontology
Function: cation binding; iron ion binding; oxidoreductase activity, acting on paired donors, with incorporation or reduction of molecular oxygen; heme binding; oxidoreductase activity; oxidoreductase activity, acting on paired donors, with oxidation of a pair of donors resulting in the reduction of molecular oxygen to two molecules of water; transition metal ion binding; ion binding; catalytic activity; binding; metal ion binding
Process: lipid metabolic process; oxidation reduction; fatty acid biosynthetic process; fatty acid metabolic process; monocarboxylic acid metabolic process; carboxylic acid metabolic process; oxoacid metabolic process; organic acid metabolic process; cellular metabolic process; primary metabolic process; metabolic process

References
PMID 16554811

Protein: Fatty acid desaturase 2-like protein (gene FADS2B, UniProt A8MWK0, HMDBP08646)